carvone
Pimephales promelas, Comparative Toxicogenomics Database, MeSH C006923

Effects on cell and tissue processes:
- carvone affects glutathione metabolic process, in Tissues (PMID 27750016)
- [carvone results in increased glutathione metabolic process] which results in decreased abundance of Glutathione, in Tissues (PMID 27750016)
